Propanoate metabolism: reactions of human microbiome metabolites

Source: MiMeDB, the Microbial Metabolites Database

Reactions (main precursor => main product)
2-Hydroxybutyric acid => 2-Ketobutyric acid; enzyme: lactate dehydrogenase A; type: 2-hydroxybutyrate:nad+ oxidoreductase; found in 1 microbe; source KEGG; VMH
Hydroxypropionic acid => Hydrogen Ion; type: 3-hydroxypropionate dehydrogenase; found in 1191 microbes, among them Actinobacillus pleuropneumoniae, Aeromonas jandaei, Aeromonas media, Aggregatibacter aphrophilus, Alcaligenes faecalis, Burkholderia cepacia, Cedecea davisae, Citrobacter amalonaticus, Citrobacter freundii, Cronobacter sakazakii, Klebsiella aerogenes, Enterobacter asburiae, Enterobacter cloacae, Enterobacter hormaechei, Escherichia albertii, Escherichia fergusonii, Atlantibacter hermannii, Haemophilus haemolyticus, Haemophilus sputorum, Hafnia alvei, Klebsiella pneumoniae, Klebsiella michiganensis, Leminorella grimontii, Morganella morganii, Neisseria elongata, Nevskia ramosa, Pantoea agglomerans, Proteus mirabilis, Proteus penneri, Pseudomonas monteilii, Raoultella planticola, Roseomonas mucosa, Chania multitudinisentens, Serratia liquefaciens, Serratia marcescens, Shigella dysenteriae, Shigella flexneri, Shigella sonnei, Tatumella ptyseos, Trabulsiella guamensis, Yersinia bercovieri, Yersinia enterocolitica, Yersinia frederiksenii, Yersinia kristensenii, pseudotuberculosis, Yersinia rohdei, Yokenella regensburgei, Kluyvera ascorbata; source VMH
Adenosine triphosphate => Adenosine monophosphate; enzyme: acyl-CoA synthetase short-chain family member 1; type: acetate coenzyme a ligase (amp-forming); source VMH